TUBA3D (tubulin, alpha 3d)
Signalling relations curated in SPIKE. Organism: Homo sapiens.

- Member of: Tubulin alpha (family)